A drug group

[Class]
* Gastrointestinal agent
* DG01489  5-HT3-receptor antagonist

The drug group described above: Cilansetron
KEGG drug group DG00047

[Members]
* D03495  Cilansetron (USAN/INN)
* D03496  Cilansetron hydrochloride (USAN)

[Comment]
* ATC code: A03AE03
